Reaction: aromatic L-alpha-amino acid zwitterion (CHEBI:84824) + 2-oxoglutarate(2-) (CHEBI:16810) => L-glutamate(1-) (CHEBI:29985) + aromatic 2-oxo monocarboxylic acid anion (CHEBI:73309)

Catalytic residues:
- Ala210 (Ala224 in PDB 1ay4 chain A, CATH 3.40.640.10): steric role
- Asp208 (Asp222 in PDB 1ay4 chain A, CATH 3.40.640.10): electrostatic stabiliser
- Lys243 (Lys258 in PDB 1ay4 chain A, CATH 3.40.640.10): covalent catalysis, proton shuttle (general acid/base)
- Trp127 (Trp140 in PDB 1ay4 chain A, CATH 3.40.640.10): steric role

Mechanism proposal 1 (rating 3 of 3): Transamination occurs in two steps: the amine group of the substrate amino acid residue (the amino donor) undergoes a transaldimination with PLP, liberating Lys and resulting in the oxo-acid product. Then the second substrate accepts the amino group and lysine is reattached to the PLP cofactor in a second transaldinination reaction.
Step 1. 
References: (PMID:24817714); (PMID:9665848); (PMID:9930977)

The enzyme is aromatic-amino-acid transaminase (EC 2.6.1.57), M-CSA entry 411. Reference protein: tyrB (P95468) of Paracoccus denitrificans.
Tyrosine (aromatic) aminotransferase (TATase) is a well-characterized Fold Type I PLP-dependent enzyme that has natural specificity for the aromatic amino acids tyrosine, phenylalanine, and tryptophan, as well as for the dicarboxylic amino acids aspartate and glutamate.
